OptFlux repository model iCAC490: Ascorbate and aldarate metabolism
Organism: Clostridium acetobutylicum ATCC 824
4 reactions and 1 gene.

- D-Glucarate -> H2O + 5-Dehydro-4-deoxy-D-glucarate in the cytoplasm. D-Glucarate hydro-lyase (EC 4.2.1.40), encoded by Unassigned.
- 5-Dehydro-4-deoxy-D-glucarate <-> Pyruvate + 2-Hydroxy-3-oxopropanoate in the cytoplasm. 5-Dehydro-4-deoxy-D-glucarate tartronate-semialdehyde-lyase (EC 4.1.2.20), encoded by Unassigned.
- D-Glucarate -> H2O + 2-Dehydro-3-deoxy-D-glucarate in the cytoplasm. NaN, encoded by Unassigned.
- 2-Dehydro-3-deoxy-D-glucarate -> Pyruvate + 2-Hydroxy-3-oxopropanoate in the cytoplasm. NaN (EC 4.1.2.20), encoded by Unassigned.